EC 3.4.17.10: carboxypeptidase E (BRENDA) (part 1 of 2)
Reaction: release of C-terminal arginine or lysine residues from polypeptides
Class: Hydrolases > Acting on peptide bonds (peptidases) > Metallocarboxypeptidases
Synonyms: carboxypeptidase, carboxypeptidase E, carboxypeptidase E-DELTAN, carboxypeptidase E/H, carboxypeptidase H, carboxypeptidase, enkephalin precursor, Ci-CPE, cobalt stimulated chromaffin granule carboxypeptidase, CPE, CPE-DELTAN, CPH, EGL-21, enkephalin convertase, enkephalin precursor carboxypeptidase, enkephalin-precursor endopeptidase, hCPE, insulin granule-associated carboxypeptidase, MCP, membrane-bound carboxypeptidase, metallocarboxypeptidase, More, peptidyl-L-lysine(-L-arginine) hydrolase, Prohormone processing carboxypeptidase

Fricker, L.D. Carboxypeptidase E (1988), Annu. Rev. Physiol., 50, 309-321.
Organisms: Bos taurus, Rattus norvegicus
Natural substrates and products: highly specific for C-terminal basic amino acids Arg in decreasing order: Arg, Lys, His, does not cleave other amino acids [Rattus norvegicus, Bos taurus]; releases C-terminal arginine or lysine residues from the hexapeptide precursor of [Met]enkephalin and [Leu]enkephalin, forming the pentapeptide enkephalin, associated with the biosynthesis of many peptide neurotransmitters and hormones [Rattus norvegicus, Bos taurus]
Substrates and products: (Met)enkephalin-Arg + H2O -> Tyr-Gly-Gly-Phe-Met + Arg [Rattus norvegicus, Bos taurus]; (Met)enkephalin-Lys + H2O -> Tyr-Gly-Gly-Phe-Met + Lys [Rattus norvegicus, Bos taurus]; highly specific for C-terminal basic amino acids in decreasing order: Arg, Lys,His, does not cleave other amino acids [Rattus norvegicus, Bos taurus]; releases C-terminal arginine or lysine residues from the hexapeptide precursor of [Met]enkephalin and [Leu]enkephalin, forming the pentapeptide enkephalin [Rattus norvegicus, Bos taurus]
Metals and ions: Co2+ (activates) [Rattus norvegicus, Bos taurus]
Inhibitors (-): 1,10-phenanthroline [Bos taurus, Rattus norvegicus]; Aminopropylmercapto succinic acid [Bos taurus, Rattus norvegicus]; Guanidinoethylmercaptosuccinic acid [Bos taurus, Rattus norvegicus]; p-chloromercuriphenyl sulfonate [Bos taurus, Rattus norvegicus]; sulfhydryl reagents [Bos taurus, Rattus norvegicus]
Localisation: membrane [Rattus norvegicus, Bos taurus]; secretory granule [Rattus norvegicus]; secretory granule (chromaffin granules) [Bos taurus]; soluble [Rattus norvegicus, Bos taurus]
Source tissue: adrenal medulla [Rattus norvegicus, Bos taurus]; brain [Rattus norvegicus, Bos taurus]; heart (low activity) [Rattus norvegicus, Bos taurus]; hypophysis [Rattus norvegicus, Bos taurus]; 2 forms: soluble and membrane-bound are present in most tissues [Rattus norvegicus, Bos taurus]; pancreas (low activity) [Rattus norvegicus, Bos taurus]; spleen (low activity) [Rattus norvegicus, Bos taurus]; testis (low activity) [Rattus norvegicus, Bos taurus]
Post-translational modification: side-chain modification (glycoprotein) [Rattus norvegicus, Bos taurus]
pH optimum: 5-6 [Rattus norvegicus, Bos taurus]

Grimwood, B.G.; Plummer, T.H.; Tarentino, A.L. Carboxypeptidase H. A regulatory peptide-processing enzyme produced by human hepatoma Hep G2 cells (1989), J. Biol. Chem., 264, 15662-15667.
Organisms: Homo sapiens
Substrates and products: furylacrylic-Ala-Arg + H2O -> furylacrylic-Ala + Arg; [Leu5]enkephalin-Arg6-Arg7 + H2O -> [Leu5]enkephalin + Arg
Metals and ions: Co2+ (activates)
Inhibitors (-): EDTA; Guanidinoethylmercaptosuccinic acid
Source tissue: culture medium (contitioned culture medium, from hepatoma cells)
Post-translational modification: side-chain modification (glycoprotein)
Molecular weight: 52000-54000 Da (gel filtration)
pH optimum: 5.5
Storage: 4°C, partially purified enzyme, 1 month, 90% loss of activity
Purification: partial

Darby, N.J.; Fricker, L.D.; Maruthainar, K.; Smyth, D.G. A study of the substrate specificity of carboxypeptidase H (1988), Pept. Chem. Biol. (Proc. Am. Pept. Symp. ,10th Meeting Date 1987, Marshall, G. R. , ed. ), , 613-614.
Organisms: Sus scrofa
Natural substrates and products: C-terminal histidine is removed at a very slow rate
Substrates and products: (Met)enkephalin-Arg + H2O -> Tyr-Gly-Gly-Phe-Met + Arg; (Met)enkephalin-Lys + H2O -> Tyr-Gly-Gly-Phe-Met + Lys; D-Tyr-Ala-His-Lys-Lys + H2O -> D-Tyr-Ala-His-Lys + Lys; releases C-terminal arginine or lysine residues from the hexapeptide precursor of [Met]enkephalin and [Leu]enkephalin, forming the pentapeptide enkephalin
Inhibitors (-): Guanidinoethylmercaptosuccinic acid
Localisation: secretory granule
Source tissue: hypophysis

Rossier, J.R.; Barres, E.; Hutton, J.C.; Bicknell, R.J. Radiometric assay for carboxypeptidase H (EC 3.4.17.10) and other carboxypeptidase B-like enzymes (1989), Anal. Biochem., 178, 27-31.
Organisms: Rattus norvegicus
Natural substrates and products: releases C-terminal arginine or lysine residues from the hexapeptide precursor of [Met]enkephalin and [Leu]enkephalin, forming the pentapeptide enkephalin, associated with the biosynthesis of many peptide neurotransmitters and hormones
Metals and ions: Co2+ (activates)
Inhibitors (-): Guanidinoethylmercaptosuccinic acid
Source tissue: corpus striatum; hypophysis; pancreas (pancreatic islets)

Hook, V.Y.H.; Affolter, H.U. Identification of zymogen and mature forms of human carboxypeptidase H. A processing enzyme for the synthesis of peptide hormones (1988), FEBS Lett., 238, 338-342.
Organisms: Homo sapiens
Natural substrates and products: conversion of peptide hormone precursor into their smaller active forms
Substrates and products: benzoyl-Phe-Ala-Arg + H2O -> benzoyl-Phe-Ala + Arg
Metals and ions: Co2+ (activates); Zn2+ (metalloenzyme)
Inhibitors (-): Guanidinoethylmercaptosuccinic acid
Source tissue: adrenal medulla; ileal carcinoid cell (metastasis)

Hook, V.Y.H.; LaGamma, E.F. Product inhibition of carboxypeptidase H (1987), J. Biol. Chem., 262, 12583-12588.
Organisms: Bos taurus, Rattus norvegicus
Natural substrates and products: conversion of peptide hormone precursor into their smaller active forms [Rattus norvegicus, Bos taurus]
Inhibitors (-): Leu-enkephalin [Bos taurus, Rattus norvegicus]; Luteinizing hormone-releasing hormone [Bos taurus, Rattus norvegicus]; Met-enkephalin [Bos taurus, Rattus norvegicus]; Met-Enkephalin-Arg-Gly-Leu [Bos taurus, Rattus norvegicus]; Met-Enkephalin-Arg6-Phe7 [Bos taurus, Rattus norvegicus]; Oxytoxin [Bos taurus, Rattus norvegicus]; Substance P [Bos taurus, Rattus norvegicus]; thyrotropin-releasing hormone [Bos taurus, Rattus norvegicus]; Vasopressin [Bos taurus, Rattus norvegicus]
Localisation: secretory granule [Rattus norvegicus]; secretory granule (chromaffin granules) [Bos taurus]
Source tissue: adrenal medulla [Rattus norvegicus, Bos taurus]

Davidson, H.W.; Hutton, J.C. The insulin-secretory-granule carboxypeptidase H. Purification and demonstration of involvement in proinsulin processing (1987), Biochem. J., 245, 575-582.
Organisms: Rattus norvegicus
Natural substrates and products: biosynthesis of insulin in pancreatic beta-cells
Substrates and products: Dansyl-Phe-Ala-Arg + H2O -> Dansyl-Phe-Ala + Arg; Dansyl-Phe-Leu-Arg + H2O -> Dansyl-Phe-Leu + Arg
Metals and ions: Co2+ (activates); NiCl2 (stimulates)
Inhibitors (-): 1,10-phenanthroline; CuCl2; EDTA; FeSO4; Guanidinoethylmercaptosuccinic acid; HgCl2
KM: 0.0175 mM for dansyl-Phe-Leu-Arg
Specific activity: 15.5 µmol/min/mg
Localisation: secretory granule
Source tissue: insulinoma cell; pancreas
Post-translational modification: side-chain modification (glycoprotein)
Subunits: monomer (1 * 55000, SDS-PAGE)
Molecular weight: 55000 Da (non-denaturing PAGE)
pH optimum: 5-6; 5.5
pH range: 4-6.5 (pH 4: about 20% of activity maximum, pH 6.5: about 15% of activity maximum)
Temperature optimum: 37 °C (assay at)

Fricker, L.D.; Evans, C.J.; Esch, F.S.; Herbert, E. Cloning and sequence analysis of cDNA for bovine carboxypeptidase E (1986), Nature, 323, 461-464.
Organisms: Bos taurus
Natural substrates and products: releases C-terminal arginine or lysine residues from the hexapeptide precursor of [Met]enkephalin and [Leu]enkephalin, forming the pentapeptide enkephalin, associated with the biosynthesis of many peptide neurotransmitters and hormones

Fricker, L.D.; Snyder, S.H. Enkephalin convertase: purification and characterization of a specific enkephalin-synthesizing carboxypeptidase localized to adrenal chromaffin granules (1982), Proc. Natl. Acad. Sci. USA, 79, 3886-3890.
Organisms: Bos taurus
Substrates and products: enkephalin precursor + H2O -> ?; proinsulin tryptic peptides + H2O -> ?
Metals and ions: Co2+ (activates); NiCl2 (stimulates)
Inhibitors (-): 1,10-phenanthroline; CdCl2; CuCl2; EDTA; [Leu5]Enkephalin-Arg6; [Leu5]Enkephalin-Lys6; [Met5]Enkephalin-Arg6; [Met5]Enkephalin-Lys6
Localisation: secretory granule (chromaffin granules)
Source tissue: adrenal medulla; brain
Molecular weight: 50000 Da (non-denaturing PAGE, gel filtration)
Temperature optimum: 37 °C (assay at)

Fricker, L.D.; Snyder, S.H. Purification and characterization of enkephalin convertase, an enkephalin-synthesizing carboxypeptidase (1983), J. Biol. Chem., 258, 10950-10955.
Organisms: Bos taurus
Substrates and products: Dansyl-Ala-Arg + H2O -> Dansyl-Ala + Arg; Dansyl-Phe-Ala-Arg + H2O -> Dansyl-Phe-Ala + Arg; Dansyl-Phe-Gly-Arg + H2O -> Dansyl-Phe-Gly + Arg; Dansyl-Phe-Ile-Arg + H2O -> Dansyl-Phe-Ile + Arg; dansyl-Phe-Leu-Ala-Arg + H2O -> dansyl-Phe-Leu-Ala + Arg; Dansyl-Phe-Leu-Arg + H2O -> Dansyl-Phe-Leu + Arg; dansyl-Phe-Leu-Gly-Arg + H2O -> dansyl-Phe-Leu-Gly + Arg; Dansyl-Pro-Ala-Arg + H2O -> Dansyl-Pro-Ala + Arg; enkephalin precursor + H2O -> ?; proinsulin tryptic peptides + H2O -> ?
Inhibitors (-): Guanidinoethylmercaptosuccinic acid; [Leu5]Enkephalin-Arg6; [Met5]Enkephalin-Arg6; [Met5]Enkephalin-Lys6
KM: 0.018 mM for dansyl-Phe-Ala-Arg (pituitary); 0.019 mM for dansyl-Phe-Ala-Arg (adrenal); 0.022 mM for dansyl-Phe-Ala-Arg (brain); 0.029-0.031 mM for dansyl-Phe-Gly-Arg; 0.058-0.062 mM for Dansyl-Pro-Ala-Arg; 0.066-0.071 mM for dansyl-Phe-Leu-Arg; 0.068-0.077 mM for dansyl-Phe-Ile-Arg; 0.1-0.12 mM for Dansyl-Ala-Arg; 0.16-0.18 mM for dansyl-Phe-Leu-Gly-Arg; 0.34-0.49 mM for dansyl-Phe-Leu-Ala-Arg
Specific activity: 120 µmol/min/mg
Localisation: secretory granule (chromaffin granules)
Source tissue: adrenal medulla; brain; hypophysis
Molecular weight: 50000 Da (non-denaturing PAGE, gel filtration)
pH optimum: 5-6

Fricker, L.D.; Devi, L. Comparison of a spectrophotometric, a fluorometric, and a novel radiometric assay for carboxypeptidase E (EC 3.4.17.10) and other carboxypeptidase B-like enzymes (1990), Anal. Biochem., 184, 21-27.
Organisms: Sus scrofa
Substrates and products: Dansyl-Phe-Ala-Arg + H2O -> Dansyl-Phe-Ala + Arg; hippuryl-Arg + H2O -> hippuric acid + Arg; iodo-acetyl-Tyr-Ala-Arg + H2O -> iodo-acetyl-Tyr-Ala + Arg
KM: 0.028 mM for iodo-acetyl-Tyr-Ala-Arg; 0.034 mM for dansyl-Phe-Ala-Arg; 0.4 mM for hippuryl-Arg
kcat: 8.5 s-1 for hippuryl-Arg; 13 s-1 for dansyl-Phe-Ala-Arg; 16 s-1 for iodo-acetyl-Tyr-Ala-Arg

Fricker, L.D.; Das, B.; Angeletti, R.H. Identification of the pH-dependent membrane anchor of carboxypeptidase E (EC 3.4.17.10) (1990), J. Biol. Chem., 265, 2476-2482.
Organisms: Bos taurus
Localisation: membrane (pH-dependent membrane anchor); secretory granule; soluble

Hook, V.Y.H.; Mezey, E.; Fricker, L.D.; Pruss, R.M.; Siegel, R.E.; Brownstein, M.J. Immunochemical characterization of carboxypeptidase B-like peptide-hormone-processing enzyme (1985), Proc. Natl. Acad. Sci. USA, 82, 4745-4749.
Organisms: Bos taurus, Rattus norvegicus
Natural substrates and products: releases C-terminal arginine or lysine residues from the hexapeptide precursor of [Met]enkephalin and [Leu]enkephalin, forming the pentapeptide enkephalin, associated with the biosynthesis of many peptide neurotransmitters and hormones [Rattus norvegicus, Bos taurus]
Localisation: membrane [Rattus norvegicus, Bos taurus]; soluble [Rattus norvegicus, Bos taurus]
Source tissue: adrenal medulla [Rattus norvegicus, Bos taurus]; brain [Rattus norvegicus, Bos taurus]; nervous system (present in some dendrites and nerve terminals, which contain storage vesicles) [Rattus norvegicus]

Deddish, P.A.; Skidgel, R.A.; Erdös, E.G. Enhanced Co2+ activation and inhibitor binding of carboxypeptidase M at low pH. Similarity to carboxypeptidase H (enkephalin convertase) (1989), Biochem. J., 261, 289-291.
Organisms: Homo sapiens

Juvvadi, S.; Fan, X.; Nagle, G.T.; Fricker, L.D. Characterization of Aplysia carboxypeptidase E (1997), FEBS Lett., 408, 195-200.
Organisms: Aplysia californica
Substrates and products: Dansyl-Phe-Ala-Arg + H2O -> Dansyl-Phe-Ala + Arg
Metals and ions: Co2+ (activates)
Inhibitors (-): 1,10-phenanthroline; 2-mercaptomethyl-3-guanidinoethylthiopropanoic acid; CdCl2; CuCl2; EDTA; Guanidinoethylmercaptosuccinic acid; HgCl2; p-chloromercuriphenyl sulfonate
Molecular weight: 70000 Da (gel filtration)
pH optimum: 5.5-6.5
Temperature optimum: 37 °C (assay at)
Cloning: expression in Sf9/baculovirus

Manser, E.; Fernandez, D.; Loo, L.; Goh, P.Y.; Monfries, C.; Hall, C.; Lim, L. Human carboxypeptidase E. Isolation and characterization of the cDNA, sequence conservation, expression and processing in vitro (1990), Biochem. J., 267, 517-525.
Organisms: Homo sapiens
Localisation: membrane
Post-translational modification: side-chain modification (glycoprotein)

Christie, D.L.; Palmer, D.J. Identification and characterization of glycoproteins after extraction of bovine chromaffin-granule membranes with lithium di-iodosalicylate. Purification of glycoprotein II from the soluble fraction (1990), Biochem. J., 270, 57-61.
Organisms: Bos taurus
Localisation: secretory granule (chromaffin granules)
Source tissue: adrenal medulla
Post-translational modification: side-chain modification (glycoprotein)

Rodriguez, C.; Brayton, K.A.; Brownstein, M.; Dixon, J.E. Rat preprocarboxypeptidase H. Cloning, characterization, and sequence of the cDNA and regulation of the mRNA by corticotropin-releasing factor (1989), J. Biol. Chem., 264, 5988-5995.
Organisms: Mus musculus, Rattus norvegicus
Source tissue: brain [Rattus norvegicus]; heart [Rattus norvegicus]; hypophysis [Rattus norvegicus]; no activity: rat liver, rat spleen, rat lung, rat kidney, rat mammary gland [Rattus norvegicus]

Stone, T.E.; Li, J.P.; Bernasconi, P. Purification and characterization of the Manduca sexta neuropeptide processing enzyme carboxypeptidase E (1994), Arch. Insect Biochem. Physiol., 27, 193-203.
Organisms: Aplysia californica, Manduca sexta
Protein: tobacco hornworm [Manduca sexta]
Substrates and products: Dansyl-Phe-Leu-Arg + H2O -> Dansyl-Phe-Leu + Arg [Manduca sexta]
Metals and ions: Co2+ (activates) [Aplysia californica, Manduca sexta]
Inhibitors (-): 1,10-phenanthroline [Aplysia californica, Manduca sexta]; EDTA [Aplysia californica, Manduca sexta]; Guanidinoethylmercaptosuccinic acid [Aplysia californica, Manduca sexta]
KM: 0.027 mM for dansyl-Phe-Leu-Arg (in presence of CoCl2) [Manduca sexta]; 0.07 mM for dansyl-Phe-Leu-Arg [Manduca sexta]
Source tissue: brain [Manduca sexta]
Post-translational modification: side-chain modification (glycoprotein) [Manduca sexta]
Subunits: ? * 57000, SDS-PAGE [Manduca sexta]
Molecular weight: 57000 Da (? * 57000, SDS-PAGE) [Manduca sexta]
pH optimum: 5.6 [Manduca sexta]

Kumar, G.K. Neuropeptide processing enzymes of the carotid body. Biochemical and immunological characterization of carboxypeptidase activity (1996), Adv. Exp. Med. Biol., 410, 319-323.
Organisms: Felis catus
Substrates and products: benzoyl-Phe-Ala-Arg + H2O -> benzoyl-Phe-Ala + Arg
Metals and ions: Co2+ (activates)
Inhibitors (-): EDTA; Guanidinoethylmercaptosuccinic acid
Source tissue: carotid body
pH optimum: 5.5
pH range: 5-6

Hook, V.Y.H. Arginine and lysine product inhibition of bovine adrenomedullary carboxypeptidase H, a prohormone processing enzyme (1990), Life Sci., 47, 1135-1139.
Organisms: Bos taurus
Substrates and products: (Met)enkephalin-Arg + H2O -> Tyr-Gly-Gly-Phe-Met + Arg; (Met)enkephalin-Lys + H2O -> Tyr-Gly-Gly-Phe-Met + Lys; benzoyl-Phe-Ala-Arg + H2O -> benzoyl-Phe-Ala + Arg
Inhibitors (-): arginine; Leu-enkephalin; lysine; Met-enkephalin
Localisation: secretory granule (chromaffin granules)
Source tissue: adrenal medulla

Dhanvantari, S.; Arnaoutova, I.; Snell, C.R.; Steinbach, P.J.; Hammond, K.; Caputo, G.A.; London, E.; Loh, Y.P. Carboxypeptidase E, a prohormone sorting receptor, is anchored to secretory granules via a C-terminal transmembrane insertion (2002), Biochemistry, 41, 52-60.
Organisms: Bos taurus
Natural substrates and products: the enzyme is a sorting receptor that directs the prohormone pro-opiomelanocortin to the regulated secretory pathway and is also a prohormone processing enzyme in neuro/endocrine cells
Localisation: membrane (anchored to secretory granules via a C-terminal transmembrane insertion. The membrane-binding domain of the enzyme must adopt an alpha-helical configuration to bind to lipids and the enzyme may require another integral membrane chaperone protein to insert through the lipid bilayer in a transmembrane fashion); secretory granule (from neural lobe pituitary and intermediate lobe pituitary)
Source tissue: pituitary gland (neural lobe and intermediate lobe pituitary)
Names used: CPE

Dhanvantari, S.; Loh, Y.P. Lipid raft association of carboxypeptidase E is necessary for its function as a regulated secretory pathway sorting receptor (2000), J. Biol. Chem., 275, 29887-29893.
Organisms: Bos taurus
Natural substrates and products: the enzyme is a sorting receptor for the regulated secretory pathway. The sorting receptor function of the enzyme necessitates its interaction with glycosphingolipid-cholesterol rafts at the trans-Golgi network, thereby anchoring it in position to bind to its prohormone cargo
Localisation: membrane (secretory granule membrane derived from trans-Golgi network, associated with detergent-resistant lipid domains, or rafts, within secretory granule membranes)
Source tissue: pituitary gland

Wu, C.M.; Chang, H.T.; Chang, M.D. Membrane-bound carboxypeptidase E facilitates the entry of eosinophil cationic protein into neuroendocrine cells (2004), Biochem. J., 382, 841-848.
Organisms: Homo sapiens
Natural substrates and products: membrane-bound carboxypeptidase E facilitates the entry of eosinophil cationic protein into neuroendocrine cells
Localisation: membrane (bound)
Source tissue: brain; neuroendocrine cell
Variants: construction of deletion mutant of CPE
Cloning: interaction of the recombinant enzyme with recombinnat eosinophil cationic protein in the yeast two-hybrid system via residues 318-387 of CPE, overview, expression of the enzyme fused to the activation domain of Gal4 in GH3 cells
Names used: CPE

Marzban, L.; Soukhatcheva, G.; Verchere, C.B. Role of carboxypeptidase E in processing of pro-islet amyloid polypeptide in beta-cells (2005), Endocrinology, 146, 1808-1817.
Organisms: Mus musculus
Protein: female and male mice
Natural substrates and products: pro-islet amyloid polypeptide + H2O -> islet amyloid polypeptide + pro-islet amyloid polypeptide propeptide (processing in pancreatic beta-cells)
Substrates and products: pro-islet amyloid polypeptide + H2O -> islet amyloid polypeptide + pro-islet amyloid polypeptide propeptide (processing)
Specific activity: metabolic parameters of wild-type, heterozygous and homozygeous enzyme-deficient mutant mice, overview
Source tissue: pancreas; pancreatic beta cell
Variants: metabolic analysis of female and male heterozygous and homozygeous enzyme-deficient mutant mice, CPEfat/fat, in comparison to the wild-type mice, the mutant mice show reduced pro-islet amyloid polypeptide processing activity and reduced levels of PC2-chaperone protein 7B2 and prohormone invertase PC2, but not PC1/3, in beta cells, overview
Purification: partially by isolation of beta-islet cells
Names used: CPE

Fricker, L.D. Carboxypeptidase E (2004), Handbook of Proteolytic Enzymes (Barrett, J. ; Rawlings, N. D. ; Woessner, J. F. , eds. ) Academic Press, 2, 840-844.
Organisms: Aplysia sp., Bos taurus, Mus musculus, Rattus norvegicus, Homo sapiens
Protein: different genetic variants [Homo sapiens]
Natural substrates and products: the enzyme contributes to the sorting of proteins into the secretory pathway [Aplysia sp.]; the enzyme contributes to the sorting of proteins into the secretory pathway, and is involved in the biosynthesis of several peptide hormones and neurotransmitters [Mus musculus, Homo sapiens, Rattus norvegicus, Bos taurus]
Substrates and products: acetyl-Tyr-Ala-Arg + H2O -> acetyl-Tyr-Ala + Arg [Mus musculus, Homo sapiens, Rattus norvegicus, Bos taurus, Aplysia sp.]; benzoyl-Phe-Ala-Arg + H2O -> benzoyl-Phe-Ala + Arg [Mus musculus, Homo sapiens, Rattus norvegicus, Bos taurus, Aplysia sp.]; Dansyl-Phe-Ala-Arg + H2O -> Dansyl-Phe-Ala + Arg [Mus musculus, Homo sapiens, Rattus norvegicus, Bos taurus, Aplysia sp.]; the enzyme removes C-terminal basic residues, Arg, Lys, and to a minor extent also His, from a variety of substrates, but shows no activity against nonbasic residues, the enzyme prefers Met at the P1 position but tolerates all amino acids, showing low activity in cleaving Pro-Arg bonds, it has a preference for tri- and tetrapeptides compared to dipeptides [Mus musculus, Homo sapiens, Rattus norvegicus, Bos taurus, Aplysia sp.]
Metals and ions: Co2+ (stimulates in the millimolar concentration range) [Mus musculus, Homo sapiens, Rattus norvegicus, Bos taurus, Aplysia sp.]; metallocarboxypeptidase [Mus musculus, Homo sapiens, Rattus norvegicus, Bos taurus, Aplysia sp.]
Inhibitors (-): 1,10-phenanthroline [Aplysia sp., Bos taurus, Homo sapiens, Mus musculus, Rattus norvegicus]; 4-Chloromercuriphenylsulfonate (over 95% inhibition at 0.1 mM) [Bos taurus]; HgCl2 [Aplysia sp., Homo sapiens, Mus musculus, Rattus norvegicus]; HgCl2 (over 95% inhibition at 0.01 mM) [Bos taurus]
Localisation: extracellular (secretion from neuroendocrine tissue) [Mus musculus, Homo sapiens, Rattus norvegicus, Bos taurus, Aplysia sp.]; membrane [Bos taurus]; membrane (the enzyme is sorted into the secretory pathway via its C-terminal domain) [Mus musculus, Homo sapiens, Rattus norvegicus, Aplysia sp.]; vesicle (enkephalin-containing chromaffin vesicles in the adrenal medulla, the enzyme is sorted into the secretory pathway via its C-terminal domain) [Bos taurus]
Source tissue: adrenal medulla [Bos taurus]; brain [Rattus norvegicus]; neuroendocrine cell [Mus musculus, Homo sapiens, Rattus norvegicus, Bos taurus]; pancreas [Mus musculus]; pancreatic beta cell [Mus musculus]; pituitary gland [Bos taurus]
Post-translational modification: glycoprotein (glycosylation does not appear to affect the enzyme activity) [Mus musculus, Homo sapiens, Rattus norvegicus, Bos taurus, Aplysia sp.]
Variants: R283W (naturally occurring genetic variant of the enzyme, the mutant shows altered kinetics, heat stability, and pH optimum, and a 50% reduced activity compared to the wild-type enzyme) [Homo sapiens]; S202P (enzyme-defective mutant CPEfat/fat mice show a point mutation in the coding region of the gene encoding the enzyme, and lack enzyme activity completely, which affects peptide processing the mutant mice) [Mus musculus]
Subunits: x * 52000-56000 [Rattus norvegicus, Bos taurus]; structure overview [Mus musculus, Homo sapiens, Rattus norvegicus, Bos taurus, Aplysia sp.]
pH optimum: 5-5.5 [Mus musculus, Homo sapiens, Rattus norvegicus, Bos taurus, Aplysia sp.]
pH range: rapid decline in activity at pH values above pH 5.5 [Mus musculus, Homo sapiens, Rattus norvegicus, Bos taurus, Aplysia sp.]
pI: 5 (about) [Mus musculus, Homo sapiens, Rattus norvegicus, Bos taurus, Aplysia sp.]
Cloning: DNA and amino acid sequence determination, localization on chromosome 4, several naturally occurring genetic variants exist [Homo sapiens]; DNA and amino acid sequence determination, localization on chromosome 8 [Mus musculus]; high level expression in insect cells using the baculovirus transfection system, the recombinant enzyme is indistinguishable from the native enzyme, expression in bacteria results in inactive enzyme [Rattus norvegicus]
Purification: native enzyme from brain to homogeneity by 4-aminobenzoyl affinity chromatography [Rattus norvegicus]; native enzyme from pituitary to homogeneity from pituitary gland by 4-aminobenzoyl-Arg affinity chromatography with elution at pH 8.0 [Bos taurus]
Names used: carboxypeptidase H [Bos taurus]; CPE [Mus musculus, Homo sapiens, Rattus norvegicus, Bos taurus, Aplysia sp.]; enkephalin convertase (formerly) [Bos taurus]; the enzyme belongs to the family of metallocarboxypeptidases [Mus musculus, Homo sapiens, Rattus norvegicus, Bos taurus, Aplysia sp.]

Hougaard, D.M.; Larsson, L.I. Carboxypeptidase E in rat antropyloric mucosa: distribution in progenitor and mature endocrine cell types (2004), Histochem. Cell Biol., 121, 55-61.
Organisms: Rattus norvegicus
Protein: female Wistar rats
Source tissue: antropyloric mucosa (tissue distribution of CPE); gut (CPE expression occurs in gastrin synthesizing cells and in gastrin-somatostatin progenitor cells); no expression in mature somatostatin cells and in the majority of serotonin cells
Names used: CPE

He, P.; Varticovski, L.; Bowman, E.D.; Fukuoka, J.; Welsh, J.A.; Miura, K.; Jen, J.; Gabrielson, E.; Brambilla, E.; Travis, W.D.; Harris, C.C. Identification of carboxypeptidase E and gamma-glutamyl hydrolase as biomarkers for pulmonary neuroendocrine tumors by cDNA microarray (2004), Hum. Pathol., 35, 1196-1209.
Organisms: Homo sapiens
Source tissue: BEAS-2B cell (immortalized bronchial epithelial cell line); large cell neuroendocrine carcinoma cell; lung; gene expression analysis in lung tumor tissue, overview; pulmonary neuroendocrine tumor cell (primary, 17 different biopsies); small cell lung cancer cell
Cloning: CPE gene and total gene quantitative expression analysis in lung tumor tissue, detailed overview
Application: diagnostics (CPE serves as a marker for pulmonary endocrine tumor cells in the lung, enzyme expression correlates with a good prognosis, while expression of gamma-glutamyl hydrolase is correlated with a poor prognosis, overview)
Names used: CPE

Hosaka, M.; Watanabe, T.; Sakai, Y.; Kato, T.; Takeuchi, T. Interaction between secretogranin III and carboxypeptidase E facilitates prohormone sorting within secretory granules (2005), J. Cell Sci., 118, 4785-4795.
Organisms: Mus musculus
Natural substrates and products: interaction between secretogranin III and carboxypeptidase E facilitates prohormone sorting within secretory granules, both proteins form the separate functional sorting complex by anchoring in the cholesterol-rich membranes of the secretory granules, overview, secretogranin III can funtionally compensate for CPEin enzyme-defective mutant mice
Substrates and products: dansyl-Gly-Lys + H2O -> dansyl-Gly + Lys; the enzyme binds to secretogranin III
Metals and ions: Ca2+ (enhances the binding of CPE to secretogranin III)
Inhibitors (-): excessive secretogranin III leads to a decrease in CPE-bound proopiomelanocortin-derived intermediate molecules
Localisation: membrane; secretory granule (the enzyme binds specifically to cholesterol-rich secretory granule membranes competing with secretogranin III, excessive secretogranin III leads to a decrease in CPE-bound proopiomelanocortin-derived intermediate molecules)
Source tissue: AtT-20 cell (pituitary corticotrope-derived cells); endocrine gland; pituitary gland
Variants: enzyme-defective CPEfat mice show elevated levels of secretogranin III and chromogranin A in the pituitary compensating for the lacking CPE sorting function, overview
pH optimum: 5.5 (assay at)
Temperature optimum: 37 °C (assay at)
Cloning: expression as GST-fusion protein in Escherichia coli strain BL21(DE3)
Purification: recombinant GST-fusion protein from Escherichia coli strain BL21(DE3) by glutathione affinity, native pro- or mature enzyme from AtT20 cells, best at pH 5.5 in presence of Ca2+ by GST-secretogranin III affinity
Names used: CPE

Zhou, A.; Minami, M.; Zhu, X.; Bae, S.; Minthorne, J.; Lan, J.; Xiong, Z.G.; Simon, R.P. Altered biosynthesis of neuropeptide processing enzyme carboxypeptidase E after brain ischemia: molecular mechanism and implication (2004), J. Cereb. Blood Flow Metab., 24, 612-622.
Organisms: Mus musculus, Rattus norvegicus
Protein: male sprague-dawley rats [Rattus norvegicus]
Natural substrates and products: altered biosynthesis of the neuropeptide processing enzyme after brain ischemia: molecular mechanism and implication [Mus musculus, Rattus norvegicus]
Source tissue: astrocyte (cell culture) [Mus musculus, Rattus norvegicus]; brain [Mus musculus]; brain (cortex and striatum) [Rattus norvegicus]; unprocessed pro-enzyme accumulates in cortical neurons after ischemia [Rattus norvegicus]; neuron [Rattus norvegicus]; neuron (cortical, culture) [Mus musculus]
Post-translational modification: glycoprotein (alterations in the glycosylation status of the enzyme during ischemia, unprocessed pro-enzyme accumulates in cortical neurons after ischemia) [Rattus norvegicus]; proteolytic modification (the 55 kDa proenzyme is processed to the 53 kDa mature protein) [Rattus norvegicus]
Variants: a spontaneous Cpefat/fat mutant strain produces an inactive enzyme, which results in diminished cell survival after ischemic stress in the brain in vivo and in neuronal cells in vitro, overview [Mus musculus]
Subunits: x * 53000-59000, different enzyme forms, SDS-PAGE [Rattus norvegicus]
Names used: CPE [Mus musculus, Rattus norvegicus]

Zhu, X.; Wu, K.; Rife, L.; Cawley, N.X.; Brown, B.; Adams, T.; Teofilo, K.; Lillo, C.; Williams, D.S.; Loh, Y.P.; Craft, C.M. Carboxypeptidase E is required for normal synaptic transmission from photoreceptors to the inner retina (2005), J. Neurochem., 95, 1351-1362.
Organisms: Mus musculus, Mus musculus C57BL/6
Protein: C57/BL6 mice [Mus musculus, Mus musculus C57BL/6]
Natural substrates and products: carboxypeptidase E is required for normal synaptic transmission from photoreceptors to the inner retina [Mus musculus, Mus musculus C57BL/6]
Localisation: subcellular localization of wild-type and mutant enzymes in the retina, overview [Mus musculus]
Source tissue: eye [Mus musculus]; retina (inner, expression analysis) [Mus musculus]
Variants: mutant mice lacking the enzyme and mutant mice with defective enzymes, Cpefat/fat and Cpefat/+ mutants, show abnormal electroretinography responses, overview [Mus musculus]
Names used: CPE [Mus musculus]

Ozawa, A.; Cai, Y.; Lindberg, I. Production of bioactive peptides in an in vitro system (2007), Anal. Biochem., 366, 182-189.
Organisms: Homo sapiens
Substrates and products: the CPE reaction trims off C-terminal basic residues of peptides
pH range: 5 (CPE reaction)
Temperature optimum: 37 °C (CPE reaction)
Application: biotechnology (carboxypeptidase E is used in an in vitro system for the production of bioactive peptides)
Names used: carboxypeptidase E; CPE; hCPE

Arolas, J.L.; Vendrell, J.; Aviles, F.X.; Fricker, L.D. Metallocarboxypeptidases: emerging drug targets in biomedicine (2007), Curr. Pharm. Des., 13, 349-366.
Organisms: Mammalia
Natural substrates and products: catalyzes the removal of C-terminal amino acids from proteins and peptides
Metals and ions: Zn2+
Activators (+): tryptic activation of the pancreatic zymogen
Inhibitors (-): 1,10-phenanthroline
Source tissue: pancreas
Application: medicine (enzyme is a potentially important drug target)
Names used: carboxypeptidase; MCP; metallocarboxypeptidase